# ArgR regulon

Organism: Haemophilus somnus 2336
Source: RegPrecise 3
Regulator type: Transcription factor
Regulation mode: repressor (activator)
Size: 6 genes in 2 operons
Method: comparative genomics reconstruction; positions are relative to the first gene's start codon

Regulated operons:
Operon artP-artI-artQ-artM
  Sites: AAAGAATTTTTTTGCAAA at -94 (score 4.3); ATTGCATATTTATTCAAA at -73 (score 5.5)
  artP (HSM_0124): Arginine ABC transporter, ATP-binding protein
  artI (HSM_0125): Arginine ABC transporter, substrate-binding protein ArtI
  artQ (HSM_0126): Arginine ABC transporter, permease protein 1
  artM (HSM_0127): Arginine ABC transporter, permease protein 2
Operon argR-yfcH
  Sites: TAAGAATATAAATATAAA at -83 (score 4.1); TTTGCATTTTTATGCAGC at -51 (score 4.5)
  argR (HSM_1540): Arginine metabolism transcriptional regulator ArgR
  yfcH (HSM_1541): Conserved hypothetical protein

Biological process: Arginine biosynthesis
Effector: Arginine
Regulator family: ArgR
Regulator locus tag: HSM_1540
Regulog: ArgR - Pasteurellales
